yngABC
Bacillus subtilis 168, DBTBS 4.1

Genes
Genes Synonyms Direction Genome position Function COG ID
yngA
+ 1946249..1946695 COG2246S
yngB
+ 1946702..1947595 COG1210M
yngC
+ 1947668..1948264 COG0586S

Operon evidence: Co-regulated by YclJ, Genome analysis
Reference: Ogura M, et al. (2010)

Promoters

Binding factor Regulation Location Absolute position Binding seq.(cis-element) Experimental evidence
YclJ Positive -71:-16 1946167..1946222 ATACCCGCTTTTTCATGTTTTGTTCATATTTTATTAATTGTTTATTCAACACTGTC Ogura M, et al. (2010): OV GS FT
SigA Promoter -50:+10 1946188..1946247 GTTCATATTTTATTAATTGTTTATTCAACACTGTCCGCTATAGTAATCCATATCAACAAA Ogura M, et al. (2010): PE

Terminator

Terminator sequence Absolute position Position from stop codon Free energy [kcal/mol] Downstream of
GATAGCTAGCGGATATGCATAGGGGTGACTGACGCTCCCCTATGCATATTTTTTTACTTGCGA
             >>>>>>>>>>>>>>     <<<<<<<<<<<<<<<<
1948273..1948307
9..43
-21.6
yngC
